Pathway figure: Proposed BR biosynthetic pathway in pea
Paper: Roles of Brassinosteroids and Related mRNAs in Pea Seed Growth and Germination. Takahito Nomura, et al. Plant Physiol. 2007 Apr;143(4):1680-1688. PMC1851827, F2

Caption: Proposed BR biosynthetic pathway in pea. The pathway was drawn based on , , and . Possible major biosynthetic pathways are indicated by bold arrows. Possible BR biosynthetic genes of pea are indicated by bold letters. The corresponding Arabidopsis genes are indicated by normal italic letters.
